4-(2-amino-3-hydroxyphenyl)-4-oxobutanoic acid O-glucoside (Homo sapiens): relations recorded in Recon X
Pathway Commons derived these pairs by rule from the database's reactions. Any PMIDs belong to those reactions, and may not test the pair.

4-(2-amino-3-hydroxyphenyl)-4-oxobutanoic acid O-glucoside reacts with ammonium [PMID 10409626].